Ortholog: atrochrysone synthase
KEGG ortholog K28716
Symbol: tpcK
EC: 4.1.1.131
